SNORA59B (Homo sapiens): relations recorded in Comparative Toxicogenomics Database

SNORA59B is affected by aflatoxin B1 [PMID 27153756]; benzo[a]pyrene [PMID 32234424]; doxorubicin [PMID 29803840]; valproic acid [PMID 29154799].